The Prion Peptide (PrP) Family (TC 1.C.48)
==========================================

Transporter Classification Database family. Class 1: Channels/Pores; subclass 1.C: Pore-Forming Toxins (Proteins and Peptides). 5 transport systems.

1.C.48.1.1  Major prion protein precursor PrP (yielding peptide PrP[106-126]) Animals PrP of Ovis aries
  Substrates: ion
  Protein: PRNP (P23907) - Major prion protein - Ovis aries (Sheep) - 3 TMS - Cell membrane / Lipid-anchor
  Structures: 1G04, 1M25, 1S4T, 1TPX, 1TQB, 1TQC, 1UW3, 1XYU, 1Y2S, 2KTM, 2MV8, 2MV9, 2N53
  PMIDs: 1969635, 7926780, 9799790, 10466827, 14970684, 14769911, 16029166, 15037077, 15240887, 15647367, 1681027, 8094373, 7897344, 8887505

1.C.48.1.2  Major prion protein, PrP or PRNP, of 253 aas and 3 possible TMSs, N-terminal, middle, and C-terminal. Its primary physiological function is unclear. It has cytoprotective activity against internal or environmental stresses and may play a role in neuronal development and synaptic plasticity. May be required for neuronal myelin sheath maintenance, but may play a role in iron uptake and iron homeostasis. Soluble oligomers are toxic to cultured neuroblastoma cells and induce apoptosis (Mani et al. 2003; Taylor et al. 2009; Wu et al. 2010). The mouse orthologue (P04925), particularly the A116V mutant, forms ion channels in lipid membranes (Sabareesan et al. 2016). It's cell biology has been reviewed (Sarnataro et al. 2017).
  Example: PrP of Homo sapiens
  Substrates: ion
  Protein: PRNP (P04156) - Major prion protein - Homo sapiens (Human) - 3 TMS - Cytoplasm
  Structures: 1E1G, 1E1J, 1E1P, 1E1S, 1E1U, 1E1W, 1FKC, 1FO7, 1H0L, 1HJM, 1HJN, 1I4M, 1OEH, 1OEI, 1QLX, 1QLZ, 1QM0, 1QM1, 1QM2, 1QM3, 2IV4, 2IV5, 2IV6, 2K1D, 2KUN, 2LBG, 2LEJ, 2LFT, 2LSB, 2LV1, 2M8T, 2W9E, 3HAF, 3HAK, 3HEQ, 3HER, 3HES, 3HJ5, 3HJX, 3MD4, 3MD5, 3NHC, 3NVF, 4DGI, 4E1H, 4E1I, 4KML, 4N9O, 5L6R, 5YJ4, 5YJ5, 6DU9, 6LNI, 6SUZ, 6SV2, 6UUR

1.C.48.1.3  Prion protein of 497 aas and 3 TMSs
  Example: Prion protein of Paralichthys olivaceus (Bastard halibut) (Hippoglossus olivaceus)
  Substrates: ion
  Protein: Q5I4J1 - Prion protein - Paralichthys olivaceus (Bastard halibut) - 3 TMS

1.C.48.1.4  Prion-like protein, Doppel (PRND) of 176 aas and 2 TMSs
  Example: Doppel of Homo sapiens
  Substrates: ion
  Protein: PRND (Q9UKY0) - Prion-like protein doppel - Homo sapiens (Human) - 1 TMS - Cell membrane / Lipid-anchor
  Structures: 1LG4

1.C.48.1.5  Shadow of prion protein, SPRN or SHO, of 151 aas and 3 TMSs
  Example: SPRN of Homo sapiens
  Substrates: ion
  Protein: SPRN (Q5BIV9) - Shadow of prion protein - Homo sapiens (Human) - 1 TMS - Cell membrane / Lipid-anchor